Ligand: SKF-38393
Type: synthetic organic

Targets:
- D1 receptor [DRD1] (agonist, partial agonist, family selective; pKi 6.2-6.8; human; PMID 1826762, 7525564)
- D5 receptor [DRD5] (agonist, partial agonist, family selective; pKi 7.0; human; PMID 1826762)